Pathway figure: Transcriptome analysis of malate-induced Schizochytrium sp. FJU-512 reveals a novel pathway for biosynthesis of docosahexaenoic acid with enhanced expression of genes responsible for acetyl-CoA and NADPH accumulation
Paper: Transcriptome analysis of malate-induced Schizochytrium sp. FJU-512 reveals a novel pathway for biosynthesis of docosahexaenoic acid with enhanced expression of genes responsible for acetyl-CoA and NADPH accumulation. Mingliang Zhang, et al. Front Microbiol. 2022;13:1006138. PMC9589357, F4
Possible Homo sapiens genes, matched automatically to the figure's text: FAS, GAPDH, ME1, COX5B, PC, CS, SDHA

Caption: Reconstruction and illustration of the key genes with highly enhanced transcriptional levels and their metabolic processes. The metabolic processes of the TCA cycle, glycolysis pathway, PPP, fatty acid metabolism, β-oxidation, amino acid biosynthesis and degradation, oxidative phosphorylation, nitrogen metabolism, and vitamin B6 synthesis are associated with the fermentation of Schizochytrium sp. FJU-512 when malate is added. Red (upregulated), black (no distinct disparities), and green (downregulated); arrows indicate transcriptional regulation of genes: solid line arrows represent a one-step reaction, while dashed ones represent a multi-step reaction. The abbreviations of all genes are detailed in .
